Organism: Escherichia coli K-12 MG1655
General function: protein secretion
Specific function: Part of the translocation and assembly module (TAM) autotransporter assembly complex, which functions in translocation of autotransporters across the outer membrane.

## Gene Ontology
Function: integral component of plasma membrane; protein secretion; TAM protein secretion complex

Protein: Translocation and assembly module TamB (tamB, b4221, UniProt P39321)